A mathematical model

Component membrane
  values: V = -84.624 mV, C = 0.01 uF per mm2, IstimStart = 10 ms, IstimEnd = 50000 ms, IstimAmplitude = 0.5 uA per mm2, IstimPeriod = 1000 ms, IstimPulseDuration = 1 ms
  I_stim = {IstimAmplitude if time >= IstimStart and time <= IstimEnd and time - IstimStart - floor((time - IstimStart) / IstimPeriod) * IstimPeriod <= IstimPulseDuration; otherwise 0}
  d(V)/dtime = (I_stim - (i_Na + i_s + i_x1 + i_K1)) / C
Component sodium_current
  values: g_Na = 0.04 mS per mm2, E_Na = 50 mV, g_Nac = 3e-05 mS per mm2
  i_Na = (g_Na * m^3 * h * j + g_Nac) * (V - E_Na)
Component sodium_current_m_gate
  values: m = 0.011
  alpha_m = (-1) * (V + 47) / (exp((-0.1) * (V + 47)) - 1)
  beta_m = 40 * exp((-0.056) * (V + 72))
  d(m)/dtime = alpha_m * (1 - m) - beta_m * m
Component sodium_current_h_gate
  values: h = 0.988
  alpha_h = 0.126 * exp((-0.25) * (V + 77))
  beta_h = 1.7 / (exp((-0.082) * (V + 22.5)) + 1)
  d(h)/dtime = alpha_h * (1 - h) - beta_h * h
Component sodium_current_j_gate
  values: j = 0.975
  alpha_j = 0.055 * exp((-0.25) * (V + 78)) / (exp((-0.2) * (V + 78)) + 1)
  beta_j = 0.3 / (exp((-0.1) * (V + 32)) + 1)
  d(j)/dtime = alpha_j * (1 - j) - beta_j * j
Component slow_inward_current
  values: g_s = 0.0009 mS per mm2, Cai = 0.0001 concentration units
  E_s = -82.3 - 13.0287 * ln(Cai * 0.001)
  i_s = g_s * d * f * (V - E_s)
  d(Cai)/dtime = (-0.01) * i_s / 1 + 0.07 * (0.0001 - Cai)
Component slow_inward_current_d_gate
  values: d = 0.003
  alpha_d = 0.095 * exp((-(V - 5)) / 100) / (1 + exp((-(V - 5)) / 13.89))
  beta_d = 0.07 * exp((-(V + 44)) / 59) / (1 + exp((V + 44) / 20))
  d(d)/dtime = alpha_d * (1 - d) - beta_d * d
Component slow_inward_current_f_gate
  values: f = 0.994
  alpha_f = 0.012 * exp((-(V + 28)) / 125) / (1 + exp((V + 28) / 6.67))
  beta_f = 0.0065 * exp((-(V + 30)) / 50) / (1 + exp((-(V + 30)) / 5))
  d(f)/dtime = alpha_f * (1 - f) - beta_f * f
Component time_dependent_outward_current
  i_x1 = x1 * 0.008 * (exp(0.04 * (V + 77)) - 1) / exp(0.04 * (V + 35))
Component time_dependent_outward_current_x1_gate
  values: x1 = 0.0001
  alpha_x1 = 0.0005 * exp((V + 50) / 12.1) / (1 + exp((V + 50) / 17.5))
  beta_x1 = 0.0013 * exp((-(V + 20)) / 16.67) / (1 + exp((-(V + 20)) / 25))
  d(x1)/dtime = alpha_x1 * (1 - x1) - beta_x1 * x1
Component time_independent_outward_current
  i_K1 = 0.0035 * (4 * (exp(0.04 * (V + 85)) - 1) / (exp(0.08 * (V + 53)) + exp(0.04 * (V + 53))) + 0.2 * (V + 23) / (1 - exp((-0.04) * (V + 23))))

This is Beeler-Reuter Mammalian Ventricular Model 1977 (CellML model, repository Chicken-Bones/qutemu).

Publication: PMID 874889

This model has been curated by Penny Noble using Flavio Fenton's Java code as a reference (See http://thevirtualheart.org/ for Java applet rendering of model - Java code is available from Dr Fenton.) An artificial stimulus component has been added this model to allow it to reproduce the action potential simulation shown in Figure 4 of the publication. The model is known to run and integrate in the PCEnv and COR CellML environments. A PCEnv session file is also associated with this model.
ValidateCellML detects unit inconsistency within this model.
In contrast to the earlier Purkinje fibre ionic current models of D. Noble (1962) and R.E. McAllister, D. Noble and R.W. Tsien (1975), the G.W. Beeler and H. Reuter 1977 model was developed to describe the mammalian ventricular action potential. Not all the ionic currents of the Purkinje fibre model are present in ventricular tissue; therefore, this model is simpler than the MNT model. The total ionic flux is divided into only four discrete, individual ionic currents (see below). The main additional feature of the Beeler-Reuter ionic current model is a representation of the intracellular calcium ion concentration.
The complete original paper reference is cited below:
Reconstruction of the action potential of ventricular myocardial fibres, Beeler, G.W. and Reuter, H. 1977 Journal of Physiology , 268, 177-210. PubMed ID: 874889
The membrane physically contains the currents as indicated by the blue arrows in . The currents act independently and are not connected to each other. Several of the channels encapsulate and contain further components which represent activation and inactivation gates. The addition of an encapsulation relationship informs modellers and processing software that the gates are important parts of the current model. It also prevents any other components that aren't also encapsulated by the parent component from connecting to its gates, effectively hiding them from the rest of the model.
The breakdown of the model into components and the definition of encapsulation and containment relationships between them is somewhat arbitrary. When considering how a model should be broken into components, modellers are encouraged to consider which parts of a model might be re-used and how the physiological elements of the system being modelled are naturally bounded. Containment relationships should be used to provide simple rendering information for processing software (ideally, this will correspond to the layout of the physical system), and encapsulation should be used to group sets of components into sub-models.